Curated chemical-gene interactions, Comparative Toxicogenomics Database
Organism: Mus musculus

Effects on cell and tissue processes:
- [the compound co-treated with Morphine] results in increased apoptotic process, in Spleen, Leukocytes, Cells, Cultured (PMID 19477204)
- OPRM1 protein mutant form inhibits the reaction [[the compound co-treated with Morphine] results in increased apoptotic process], in Spleen, Leukocytes, Cells, Cultured (PMID 19477204)

Compound: gp120 protein, Human immunodeficiency virus 1 (MeSH C514793)
